DDIT3 (Homo sapiens): relations recorded in PhosphoSitePlus

DDIT3 has its phosphorylation controlled by CSNK2A1 [PMID 12876286, 27650555]; MAPK14 [PMID 8650547]; PRKAA1 [PMID 12876286, 27650555].